One subsystem of Berzins2022 - Crypthecodinium cohnii medium scale model (BioModels MODEL2112300001), a genome-scale metabolic model of Crypthecodinium cohnii: 4 reactions.

- ATP + L-Glutamate + tRNA(Glu) ⇌ AMP + Diphosphate + L-Glutamyl-tRNA(Glu) in the mitochondrion. Glutamyl tRNA synthetase  mitochondrial (EC 6.1.1.17, 6.1.1.24), no gene assigned. Included by getKEGGModelForOrganism (using HMMs)
- 2 S-Adenosyl-L-methionine + Uroporphyrinogen III ⇌ 2 S-Adenosyl-L-homocysteine + Precorrin 2 in the cytoplasm. Uroporphyrinogen methyltransferase (EC 2.1.1.107), no gene assigned. Included by getKEGGModelForOrganism (using HMMs)
- S-Adenosyl-L-methionine + Magnesium protoporphyrin ⇌ S-Adenosyl-L-homocysteine + Magnesium protoporphyrin monomethyl ester in the cytoplasm. S-adenosyl-L-methionine magnesium-protoporphyrin-IX O-methyltransferase (EC 2.1.1.11), no gene assigned. Included by getKEGGModelForOrganism (using HMMs)
- Oxygen + Coproporphyrinogen III ⇌ 2 H2O + 2 CO2 + Protoporphyrinogen IX in the cytoplasm. Coproporphyrinogen:oxygen oxidoreductase(decarboxylating) (EC 1.3.3.3), no gene assigned. Included by getKEGGModelForOrganism (using HMMs)

Subsystem: Porphyrin and chlorophyll metabolism